Plcb1 (MGI:MGI:97613)
Organism: Mus musculus
Type: Gene Ontology causal activity model

Other statements:
- Plcb1 (located in cytoplasm) [sequence orthology: PMID 15702972]
- Plcb1 (part of protein-containing complex) [direct assay: PMID 27353086]